Reaction catalysed:
- RNA(n) + a ribonucleoside 5'-triphosphate = RNA(n+1) + diphosphate
Rhea reactions: RNA(n) + a ribonucleoside 5'-triphosphate = RNA(n+1) + diphosphate (RHEA:21248)
Cofactors recorded on its proteins: Mg(2+) (249), Mn(2+) (143), Zn(2+) (50), Fe(2+) (8)

Swiss-Prot proteins (882 in 869 organisms):
- Acute bee paralysis virus (strain Rothamsted) (ABPV): ORF1 (Q9DSN9)
- Aedes pseudoscutellaris reovirus (isolate France) (ApRV): S2 (Q2Y0E9)
- African horse sickness virus (AHSV) (Orbivirus alphaequi): Segment-1 (O70695)
- Aichi virus (strain Human/A846/88/1989) (AiV) (Aichi virus (strain A846/88)): O91464
- Alethinophid 1 reptarenavirus (isolate AlRrV1/Boa/USA/BC/2009) (Golden Gate virus): L (J7H8Q3)
- Alfalfa mosaic virus (AMV): ORF2a (P03593)
- Alkhumra hemorrhagic fever virus (ALKV) (Alkhurma hemorrhagic fever virus): Q91B85
- Allpahuayo mammarenavirus (isolate Rat/Peru/CLHP-2472/1997) (ALLV): L (Q6XQI9)
- Alphamesonivirus 1 (isolate Aedes harrisoni/Cote d'Ivoire/C79/2004) (CAVV) (Cavally virus (isolate C79)): pp1ab (F8RL29)
- Alphavirus salmon subtype 1 (SAV1) (Salmon pancreas disease virus subtype 1): Q8JJX1
- Alphavirus salmon subtype 2 (SAV2) (Sleeping disease virus): Q8QL53
- Andean potato mottle virus (APMV): Q02941
- Andes orthohantavirus (ANDV) (Andes virus): Q9E005
- Apple chlorotic leaf spot virus (isolate apple) (ACLSV): P54891
- Apple chlorotic leaf spot virus (isolate plum P863) (ACLSV): P27738
- Apple stem grooving virus (strain Korea) (ASGV): Q6PLS1
- Apple stem grooving virus (strain P-209) (ASGV): P36309
- Apple stem pitting virus (isolate PA66) (ASPV): ORF1 (Q64962)
- Aquareovirus A (isolate Chum salmon/Japan/CSRV/1981) (AQRV-A): S2 (Q8VA42)
- Aquareovirus C (isolate Golden shiner/USA/GSRV/1977) (AQRV-C): S2 (Q8JU61)
- Aquareovirus G (isolate American grass carp/USA/PB01-155/-) (AQRV-G): S2 (B2BNE0)
- Arabidopsis thaliana (Mouse-ear cress): RDR1 (Q9LQV2), RDR2 (O82504), RDR3 (O82190), RDR4 (O82189), RDR5 (O82188), RDR6 (Q9SG02)
- Arabis mosaic virus (isolate NW) (ArMV): Q6W8W5
- Atkinsonella hypoxylon virus (isolate 2H) (AhV): Q85055
- Atlantic halibut nervous necrosis virus (AhNNV): Q9DIC5
- Aura virus (AURAV): Q86924
- Australian bat lyssavirus (isolate Bat/AUS/1996) (ABLV): L (Q9QSP0)
- Australian bat lyssavirus (isolate Human/AUS/1998) (ABLV): L (Q8JTG9)
- Avian encephalomyelitis virus (strain Calnek vaccine) (AEV): Q9YLS4
- Avian encephalomyelitis virus (strain L2Z) (AEV): Q6WQ42
- Avian encephalomyelitis virus (strain Van Reokel) (AEV): Q6R325
- Avian hepatitis E virus (isolate Chicken/California/Meng) (AHEV): ORF1 (Q6QLN1)
- Avian infectious bronchitis virus (strain Beaudette CK) (IBV): rep (P0C6Y2)
- Avian infectious bronchitis virus (strain Beaudette) (IBV): rep (P0C6Y1)
- Avian infectious bronchitis virus (strain M41) (IBV): rep (P0C6Y3)
- Avian infectious bursal disease virus (IBDV) (Gumboro disease virus): VP1 (Q9Q6Q5)
- Avian infectious bursal disease virus (isolate Chicken/UK/UK661/1989) (IBDV) (Gumboro disease virus): VP1 (Q82630)
- Avian infectious bursal disease virus (strain 52/70) (IBDV) (Gumboro disease virus): VP1 (P31817)
- Avian infectious bursal disease virus (strain Australian 002-73) (IBDV) (Gumboro disease virus): VP1 (P12918)
- Avian infectious bursal disease virus (strain Chicken/Cuba/Soroa/1998) (IBDV) (Gumboro disease virus): VP1 (A7L9Z4)
- Avian metapneumovirus (isolate Canada goose/Minnesota/15a/2001) (AMPV): L (Q2Y2L8)
- Avian nephritis virus 1 (ANV-1): ORF1 (Q9JGF2)
- Banna virus (BAV): Segment-1 (Q9INJ1)
- Banzi virus (BANV): C8XPA8
- Barley mild mosaic virus (strain Na1) (BaMMV): P90245
- Barley stripe mosaic virus (BSMV): Q80873
- Barley yellow dwarf virus (isolate MAV) (BYDV): ORF1/ORF2 (P29044)
- Barley yellow dwarf virus (isolate P-PAV) (BYDV): ORF1/ORF2 (P29045)
- Barley yellow dwarf virus (isolate PAV) (BYDV): ORF1/ORF2 (P09505)
- Barley yellow mosaic virus (isolate China/Yancheng/1998) (BaYMV): Q9YJW3
- Barley yellow mosaic virus (isolate Germany) (BaYMV): Q04574
- Barley yellow mosaic virus (strain Japanese II-1) (BaYMV): Q01206
- Barmah forest virus (BFV): P87515
- Bat coronavirus 133/2005 (BtCoV) (BtCoV/133/2005): rep (P0C6W1)
- Bat coronavirus 279/2005 (BtCoV) (BtCoV/279/2005): rep (P0C6V9)
- Bat coronavirus 512/2005 (BtCoV) (BtCoV/512/2005): rep (P0C6W0)
- Bat coronavirus HKU3 (BtCoV) (SARS-like coronavirus HKU3): rep (P0C6W2)
- Bat coronavirus HKU4 (BtCoV) (BtCoV/HKU4/2004): rep (P0C6W3)
- Bat coronavirus HKU5 (BtCoV) (BtCoV/HKU5/2004): rep (P0C6W4)
- Bat coronavirus HKU9 (BtCoV) (BtCoV/HKU9): rep (P0C6W5)
- Bat coronavirus Rp3/2004 (BtCoV/Rp3/2004) (SARS-like coronavirus Rp3): rep (P0C6W6)
- Bean common mosaic necrosis virus (strain NL-3) (BCMNV) (Bean common mosaic virus serotype A (strain NL-3)): Q65399
- Bean yellow mosaic virus: P17765
- Bean-pod mottle virus (strain Kentucky G7) (BPMV): Q9YJU5
- Bear Canyon mammarenavirus (isolate Mouse/United States/AV A0070039/2000) (BCNV): L (A0PJ24)
- Bebaru virus (BEBV): H6STZ4
- Beet mosaic virus (BtMV): Q6XW15
- Beet necrotic yellow vein virus (isolate Japan/S) (BNYVV): ORF1 (Q65667)
- Beet ringspot virus (BRSV) (Tomato black ring virus (strain S)): P18522
- Beet yellows virus (isolate Ukraine) (BYV) (Sugar beet yellows virus): 1a-1b (Q08534)
- Berne virus (BEV): rep (P0C6V7)
- Black Creek Canal orthohantavirus (BCCV) (Black Creek Canal virus): RdRp (V5IVB1)
- Black beetle virus (BBV): Q96631
- Blackberry virus Y (isolate Blackberry plant/USA:Arkansas/C3ARK/2005) (BVY): A0AUJ5
- Blackcurrant reversion association virus (BRAV): Q8V5E0
- Blotched snakehead virus (BSNV) (Channa lucius virus): VP1 (Q8AZL8)
- Blueberry scorch virus (BBScV): ORF1 (Q65652)
- Bluetongue virus 10 (isolate USA) (BTV 10): Segment-1 (P13840)
- Boolarra virus (BoV): Q992J0
- Borna disease virus (strain V) (BDV): L (P52639)
- Borna disease virus 1 (BoDV-1): L (Q8JMN0)
- Bos taurus (Bovine): POLR2A (G3MZY8), POLR2B (A5PJW8)
- Botrytis virus F (isolate Botrytis cinerea/New Zealand/Howitt/2001) (BotV-F): ORF1 (Q9DRA1)
- Botrytis virus X (isolate Botrytis cinerea/New Zealand/Howitt/2006) (BOTV-X): Q6YNQ7
- Bovine Schmallenberg virus (isolate Bovine/BH80/Germany/2011) (SBV): L (H2AM11)
- Bovine coronavirus (strain 98TXSF-110-ENT) (BCoV-ENT) (BCV): rep (P0C6W7)
- Bovine coronavirus (strain 98TXSF-110-LUN) (BCoV-LUN) (BCV): rep (P0C6W8)
- Bovine coronavirus (strain Mebus) (BCoV) (BCV): rep (P0C6W9)
- Bovine coronavirus (strain Quebec) (BCoV) (BCV): rep (P0C6X0)
- Bovine enteric calicivirus NB (isolate Bovine/United States/N ebraska/1980) (BEC-NB): ORF1 (Q8JN60)
- Bovine enteric calicivirus Newbury agent-1 (isolate Bovine/UK/Newbury1/1976) (BEC): ORF1 (Q288N7)
- Bovine enterovirus (strain VG-5-27) (BEV): P12915
- Bovine ephemeral fever virus (strain BB7721) (BEFV): L (Q9E784)
- Bovine respiratory syncytial virus (strain A51908) (BRS): L (O91940)
- Bovine viral diarrhea virus (isolate NADL) (BVDV) (Mucosal disease virus): P19711
- Bovine viral diarrhea virus (strain CP7) (BVDV) (Mucosal disease virus): Q96662
- Bovine viral diarrhea virus (strain SD-1) (BVDV) (Mucosal disease virus): Q01499
- Breda virus 1 (BRV-1): rep (P0C6V8)
- Broad bean mottle virus: ORF2a (P27462)
- Broad bean wilt virus 1 (strain Spinach/United States/ATCC PV-132/1963) (BBWV-1): RNA1 (Q76L40)
- Broad bean wilt virus 2 (BBWV-2): Q9WNW0
- Brome mosaic virus (BMV): ORF2a (P03594)
- Brome streak virus (strain 11-Cal) (BStV) (Brome streak mosaic rymovirus): Q65730
- Brome streak virus (strain German) (BStV) (Brome streak mosaic rymovirus): Q65729
- Buggy Creek virus (BUGCV): H6STZ6
- Bunyamwera virus (BUNV): L (P20470)
- Bunyavirus La Crosse: L (A5HC98)
- Bunyavirus La Crosse (isolate Human/United States/L78/1978): L (Q8JPR2)
- Bussuquara virus (BUSV): Q32ZE0
- Canine calicivirus (strain 48) (CaCV): ORF1 (Q8V736)
- Canine distemper virus (strain Onderstepoort) (CDV) (Canine morbillivirus): L (P24658)
- Carnation mottle virus (CarMV): ORF1 (P04518)
- Carnation mottle virus (isolate China/Shanghai) (CarMV): ORF1 (Q9J5U7)
- Carnation ringspot virus (isolate Lommel) (CRSV): ORF1 (Q66096)
- Chandipura virus (strain I653514) (CHPV): L (P13179)
- Chapare mammarenavirus (isolate Human/Bolivia/810419/2003): L (B2C4J3)
- Cherry rasp leaf virus (isolate Potato/United States) (CRLV): Q6EWG9
- Chikungunya virus (strain 37997) (CHIKV): Q5XXP4
- Chikungunya virus (strain S27-African prototype) (CHIKV): Q8JUX6
- Chrysanthemum virus B (CVB): P37987
- Citrus leaf blotch virus (isolate Nagami kumquat/France/SRA-153/1984) (CLBV): ORF1 (Q91QZ3)
- Citrus leprosis virus C (isolate Citrus sinesis/Brazil/Cordeiropolis/2003) (CiLV-C): Q1KZ59
- Citrus psorosis virus (isolate Spain/P-121) (CPsV) (Citrus ringspot virus): L (Q6DN67)
- Classical swine fever virus (strain Alfort/Tuebingen) (CSFV) (Hog cholera virus): P19712
- Classical swine fever virus (strain Brescia) (CSFV) (Hog cholera virus): P21530
- Clover yellow vein virus: P20177
- Cocksfoot mottle virus (isolate Dactylis glomerata/Norway/CfMV-NO/1995) (CfMV): ORF2A-2B (Q0PW25)
- Colorado tick fever virus (strain USA/Florio N-7180) (CTFV): Q9DSQ0
- Cosavirus A (isolate Human/Pakistan/0553/-) (HCoSV-A): B8XTP8
- Cowpea chlorotic mottle virus (CCMV): ORF2a (P20179)
- Cowpea mosaic virus (strain SB) (CPMV): P03600
- Cowpea severe mosaic virus (strain DG) (CPSMV): P36312
- Coxsackievirus A16 (strain G-10): Q65900
- Coxsackievirus A16 (strain Tainan/5079/98): Q9QF31
- Coxsackievirus A21 (strain Coe): P22055
- Coxsackievirus A24 (strain EH24/70): P36290
- Coxsackievirus A9 (strain Griggs): P21404
- Coxsackievirus B1 (strain Japan): P08291
- Coxsackievirus B2 (strain Ohio-1): Q9YLG5
- Coxsackievirus B3 (strain Nancy): P03313
- Coxsackievirus B3 (strain Woodruff): Q66282
- Coxsackievirus B4 (strain E2) (CVB4): Q86887
- Coxsackievirus B4 (strain JVB / Benschoten / New York/51): P08292
- Coxsackievirus B5 (strain Peterborough / 1954/UK/85): Q03053
- Coxsackievirus B6 (strain Schmitt): Q9QL88
- Cricetulus griseus (Chinese hamster) (Cricetulus barabensis griseus): POLR2A (P11414)
- Cricket paralysis virus (isolate Teleogryllus commodus/Australia/CrPVVIC/1968) (CrPV): ORF1 (Q9IJX4)
- Crimean-Congo hemorrhagic fever virus (strain Nigeria/IbAr10200/1970) (CCHFV): L (Q6TQR6)
- Cryphonectria hypovirus 1 (strain EP713) (CHV-1/EP713) (Chestnut blight fungus hypovirulence-associated virus): Q04350
- Cryphonectria hypovirus 1 (strain Euro7) (CHV-1/Euro7) (Chestnut blight fungus hypovirulence-associated virus): Q9YTU2
- Cryphonectria parasitica mitovirus 1 (strain American chestnut tree/New Jersey/NB631) (CMV1) (Cryphonectria mitovirus 1): Q33339
- Cryphonectria parasitica mycoreovirus 1 (strain 9B21) (CpMYRV-1): Q7TDB6
- Cryptosporidium parvum virus 1 (strain KSU-1): O15925
- Cucumber green mottle mosaic virus (strain watermelon SH) (CGMMV): P69514
- Cucumber green mottle mosaic virus (strain watermelon W) (CGMMV): P69515
- Cucumber mosaic virus (strain As) (CMV): ORF2a (O39436)
- Cucumber mosaic virus (strain B) (CMV): ORF2a (Q66136)
- Cucumber mosaic virus (strain FNY) (CMV): ORF2a (P16490)
- Cucumber mosaic virus (strain Iizuka) (CMV): ORF2a (Q83262)
- Cucumber mosaic virus (strain Ixora) (CMV): ORF2a (Q66117)
- Cucumber mosaic virus (strain K) (CMV): ORF2a (Q86783)
- Cucumber mosaic virus (strain Kor) (CMV): ORF2a (Q96711)
- Cucumber mosaic virus (strain MB-8) (CMV): ORF2a (Q66145)
- Cucumber mosaic virus (strain NT9) (CMV): ORF2a (O40977)
- Cucumber mosaic virus (strain Q) (CMV): ORF2a (P06012)
- Cucumber mosaic virus (strain Y) (CMV): ORF2a (Q83265)
- Cucumber necrosis virus (CNV): ORF1 (P15187)
- Cupixi mammarenavirus (isolate Rat/Brasil/BeAn 119303/1970) (CPXV): L (Q6XQH2)
- Cycas necrotic stunt virus (CNSV): Q8QVV0
- Cymbidium ringspot virus (CymRSV): ORF1 (P17459)
- Dabie bandavirus (Severe fever with thrombocytopenia virus) (Huaiyangshan banyangvirus): I0DF35
- Deformed wing virus (DWV): Q8B3M2
- Dengue virus type 1 (strain Brazil/97-11/1997) (DENV-1): P27909
- Dengue virus type 1 (strain Nauru/West Pac/1974) (DENV-1): P17763
- Dengue virus type 1 (strain Singapore/S275/1990) (DENV-1): P33478
- Dengue virus type 2 (isolate Thailand/0168/1979) (DENV-2): P14337
- Dengue virus type 2 (strain 16681-PDK53) (DENV-2): P29991
- Dengue virus type 2 (strain Jamaica/1409/1983) (DENV-2): P07564
- Dengue virus type 2 (strain Peru/IQT2913/1996) (DENV-2): Q9WDA6
- Dengue virus type 2 (strain Puerto Rico/PR159-S1/1969) (DENV-2): P12823
- Dengue virus type 2 (strain Thailand/16681/1984) (DENV-2): P29990
- Dengue virus type 2 (strain Thailand/NGS-C/1944) (DENV-2): P14340
- Dengue virus type 3 (strain China/80-2/1980) (DENV-3): Q99D35
- Dengue virus type 3 (strain Martinique/1243/1999) (DENV-3): pol (Q6YMS3)
- Dengue virus type 3 (strain Philippines/H87/1956) (DENV-3): P27915
- Dengue virus type 3 (strain Singapore/8120/1995) (DENV-3): Q5UB51
- Dengue virus type 3 (strain Sri Lanka/1266/2000) (DENV-3): pol (Q6YMS4)
- Dengue virus type 4 (strain Dominica/814669/1981) (DENV-4): P09866
- Dengue virus type 4 (strain Philippines/H241/1956) (DENV-4): Q58HT7
- Dengue virus type 4 (strain Singapore/8976/1995) (DENV-4): Q5UCB8
- Dengue virus type 4 (strain Thailand/0348/1991) (DENV-4): Q2YHF0
- Dengue virus type 4 (strain Thailand/0476/1997) (DENV-4): Q2YHF2
- Dhori virus (strain Indian/1313/61) (Dho): P2 (P27153)
- Dobrava-Belgrade orthohantavirus (DOBV) (Dobrava virus): L (Q806Y6)
- Drosophila C virus (strain EB) (DCV): ORF1 (O36966)
- Drosophila melanogaster sigma virus (isolate Drosophila/USA/AP30/2005) (DMelSV): L (C6S3N3)
- Drosophila x virus (isolate Chung/1996) (DXV): VP1 (Q91CD5)
- Dugbe virus (isolate ArD44313) (DUGV): L (Q66431)
- Eastern equine encephalitis virus (EEEV) (Eastern equine encephalomyelitis virus): Q66580
- Eastern equine encephalitis virus (strain Florida 91-469) (EEEV) (Eastern equine encephalomyelitis virus): Q4QXJ8
- Eastern equine encephalitis virus (strain PE-0.0155) (EEEV) (Eastern equine encephalomyelitis virus): Q306W6
- Eastern equine encephalitis virus (strain PE-3.0815) (EEEV) (Eastern equine encephalomyelitis virus): Q306W8
- Echovirus 1 (strain Human/Egypt/Farouk/1951) (E-1): O91734
- Echovirus 11 (strain Gregory): P29813
- Echovirus 12 (strain Travis): Q66575
- Echovirus 30 (strain Bastianni): Q9WN78
- Echovirus 5 (strain Noyce): Q9YLJ1
- Echovirus 6 (strain Charles): Q66474
- Echovirus 9 (strain Barty): Q66577
- Echovirus 9 (strain Hill): Q66849
- Ectropis obliqua picorna-like virus (EoPV): Q6UP17
- Edge Hill virus (EHV): C8XPB2
- Eggplant mosaic virus: P20126
- Eidolon helvum bat coronavirus CMR704-P12 (Ei-BatCoV_C704): rep (A0A2Z4EVM4)
- Eilat virus (EILV): J9U6E6
- Encephalomyocarditis virus: P03304
- Encephalomyocarditis virus (strain Rueckert) (EMCV): Q66765
- Encephalomyocarditis virus (strain emc-b nondiabetogenic): P17593
- Encephalomyocarditis virus (strain emc-d diabetogenic): P17594
- Enterobacteria phage GA (Bacteriophage GA): P07393
- Enterobacteria phage JP34 (Bacteriophage JP34): P34701
- Enterobacteria phage SP (Bacteriophage SP): P09675
- Enterobacteria phage fr (Bacteriophage fr): P15965
- Equine arteritis virus (strain Bucyrus) (EAV): rep (P19811)
- Eriocheir sinensis reovirus (isolate China/905) (EsRV): Q698V5
- Erysimum latent virus (ELV): P35928
- Escherichia phage BZ13 (Bacteriophage BZ13): P09674
- Escherichia phage MS2 (Bacteriophage MS2): P00585
- Escherichia virus Qbeta (Bacteriophage Q-beta): P14647
- European bat lyssavirus 1 (strain Bat/Germany/RV9/1968) (EBLV1): L (A4UHQ2)
- European bat lyssavirus 2 (strain Human/Scotland/RV1333/2002) (EBLV2): L (A4UHQ7)
- European brown hare syndrome virus (strain GD) (Ha/LV/EBHSV/GD/1989/FR) (EBHSV-GD): ORF1 (Q96725)
- European mountain ash ringspot-associated virus (isolate Sorbus aucuparia) (EMARAV): RdRp (Q6Q305)
- Feline calicivirus (FCV): N0A3C0
- Feline calicivirus (strain CFI/68 FIV) (FCV): ORF1 (P27407)
- Feline calicivirus (strain Cat/United States/Urbana/1960) (FCV): ORF1 (Q66914)
- Feline calicivirus (strain F9) (FCV): ORF1 (P27409)
- Feline calicivirus (strain Japanese F4) (FCV): ORF1 (P27408)
- Feline coronavirus (strain FIPV WSU-79/1146) (FCoV): rep (Q98VG9)
- Fiji disease virus (isolate Sugarcane) (FDV): S1 (Q8JYK1)
- Flock house virus (FHV): Q66929
- Foot-and-mouth disease virus (isolate -/Azerbaijan/A22-550/1965 serotype A) (FMDV): P49303
- Foot-and-mouth disease virus (isolate -/Brazil/C3Indaial/1971 serotype C) (FMDV): P03310
- Foot-and-mouth disease virus (isolate -/Germany/A5Westerwald/1951 serotype A) (FMDV): P03307
- Foot-and-mouth disease virus (isolate -/Germany/C1Oberbayen/1960 serotype C) (FMDV): P15072
- Foot-and-mouth disease virus (isolate -/Spain/S8c1SantaPau/1970 serotype C) (FMDV): P03311
- Foot-and-mouth disease virus (isolate Bovine/Brazil/A24Cruzeiro/1955 serotype A) (FMDV): P03309
- Foot-and-mouth disease virus (isolate Bovine/United Kingdom/A12Valle119/1932 serotype A) (FMDV): P03308
- Foot-and-mouth disease virus (isolate Swine/Taiwan/OTai/1997 serotype O) (FMDV): Q6PMV1
- Foot-and-mouth disease virus (strain A10/Holland/1961 serotype A) (FMDV): P03306
- Foot-and-mouth disease virus serotype Asia-1 (FMDV): A2I7M2
- Foot-and-mouth disease virus serotype O (FMDV): P03305
- Foot-and-mouth disease virus serotype SAT-2 (FMDV): Q9Q2N9
- Foxtail mosaic virus: P22168
- Getah virus (GETV): Q5Y389
- Giardia lamblia virus (isolate Wang) (GLV): gag-pol (Q67653)
- Grapevine chrome mosaic virus (GCMV) (Hungarian grapevine chrome mosaic virus): P13025
- Grapevine fanleaf virus (GFLV): P29149
- Grapevine fleck virus (isolate Italy/MT48) (GFkV): Q8UZB6
- Grapevine leafroll-associated virus 3 (isolate United States/NY1) (GLRaV-3) (Grapevine leafroll-associated closterovirus (isolate 109)): 1a-1b (O71189)
- Grapevine virus A (isolate Is 151) (GVA): ORF1 (Q67704)
- Greasy grouper nervous necrosis virus (GGNNV) (Epinephelus tauvina nervous necrosis virus): Q993M1
- Groundnut rosette virus (strain MC1) (GRV): ORF1-ORF2 (Q67683)
- Guanarito mammarenavirus (isolate Human/Venezuela/NH-95551/1990) (GTOV): L (Q6UY70)
- Hantaan virus (strain 76-118) (Korean hemorrhagic fever virus): L (P23456)
- Heartland virus (HTRV): L (J3TRD1)
- Helicoverpa armigera stunt virus (HaSV): Q67724
- Helminthosporium victoriae virus-190S (Hv190SV): O57044
- Hendra virus (isolate Horse/Autralia/Hendra/1994): L (O89344)
- Hepatitis C virus genotype 1a (isolate 1) (HCV): P26664
- Hepatitis C virus genotype 1a (isolate H77) (HCV): P27958
- Hepatitis C virus genotype 1b (isolate BK) (HCV): P26663
- Hepatitis C virus genotype 1b (isolate Con1) (HCV): Q9WMX2
- Hepatitis C virus genotype 1b (isolate HC-J1) (HCV): Q03463
- Hepatitis C virus genotype 1b (isolate HC-JT) (HCV): Q00269
- Hepatitis C virus genotype 1b (isolate HCR6) (HCV): Q913V3
- Hepatitis C virus genotype 1b (isolate Japanese) (HCV): P26662
- Hepatitis C virus genotype 1b (isolate Taiwan) (HCV): P29846
- Hepatitis C virus genotype 1b (strain HC-J4) (HCV): O92972
- Hepatitis C virus genotype 1c (isolate HC-G9) (HCV): Q81754
- Hepatitis C virus genotype 1c (isolate India) (HCV): Q913D4
- Hepatitis C virus genotype 2a (isolate HC-J6) (HCV): P26660
- Hepatitis C virus genotype 2a (isolate JFH-1) (HCV): Q99IB8
- Hepatitis C virus genotype 2b (isolate HC-J8) (HCV): P26661
- Hepatitis C virus genotype 2b (isolate JPUT971017) (HCV): Q9DHD6
- Hepatitis C virus genotype 2c (isolate BEBE1) (HCV): Q68749
- Hepatitis C virus genotype 2k (isolate VAT96) (HCV): Q9QAX1
- Hepatitis C virus genotype 3a (isolate NZL1) (HCV): Q81258
- Hepatitis C virus genotype 3a (isolate k3a) (HCV): Q81495
- Hepatitis C virus genotype 3b (isolate Tr-Kj) (HCV): Q81487
- Hepatitis C virus genotype 3k (isolate JK049) (HCV): Q68801
- Hepatitis C virus genotype 4a (isolate ED43) (HCV): O39929
- Hepatitis C virus genotype 5a (isolate EUH1480) (HCV): O39928
- Hepatitis C virus genotype 5a (isolate SA13) (HCV): O91936
- Hepatitis C virus genotype 6a (isolate 6a33) (HCV): Q5I2N3
- Hepatitis C virus genotype 6a (isolate EUHK2) (HCV): O39927
- Hepatitis C virus genotype 6b (isolate Th580) (HCV): O92529
- Hepatitis C virus genotype 6d (isolate VN235) (HCV): O92530
- Hepatitis C virus genotype 6g (isolate JK046) (HCV): Q68798
- Hepatitis C virus genotype 6h (isolate VN004) (HCV): O92532
- Hepatitis C virus genotype 6k (isolate VN405) (HCV): O92531
- Hepatitis C virus genotype 7a (isolate QC69) (HCV): A8QPD9
- Hepatitis E virus genotype 1 (isolate Human/Burma) (HEV-1): ORF1 (P29324)
- Hepatitis E virus genotype 1 (isolate Human/China/HeBei/1987) (HEV): ORF1 (Q81862)
- Hepatitis E virus genotype 1 (isolate Human/India/Hyderabad) (HEV-1): ORF1 (Q9WC28)
- Hepatitis E virus genotype 1 (isolate Human/Myanmar/HEVNE8L) (HEV-1): ORF1 (Q04610)
- Hepatitis E virus genotype 1 (isolate Human/Pakistan/Sar-55) (HEV-1): ORF1 (P33424)
- Hepatitis E virus genotype 2 (isolate Human/Mexico) (HEV-2): ORF1 (Q03495)
- Hepatitis E virus genotype 3 (isolate Human/United States/US2) (HEV-3): ORF1 (Q9YLR1)
- Hepatitis E virus genotype 3 (isolate Swine/United States/swUS1) (HEV-3) (Hepatitis E virus genotype 3 (isolate Swine/United States/Meng)): ORF1 (Q6J8G2)
- Hepatitis E virus genotype 4 (isolate Human/China/T1) (HEV-4) (Hepatitis E virus genotype 4 (isolate Human/China/Ct1)): ORF1 (Q9IVZ9)
- Hepatitis GB virus B (GBV-B) (GB virus B): Q69422
- Hirame rhabdovirus (strain Korea/CA 9703/1997) (HIRRV): L (Q77SJ8)
- Homo sapiens (Human): POLR2A (P24928), POLR2B (P30876)
- Human astrovirus-1 (HAstV-1): ORF1 (Q67726)
- Human astrovirus-4 (HAstV-4): ORF1 (Q3ZN06)
- Human astrovirus-5 (HAstV-5): ORF1 (Q4TWH8)
- Human astrovirus-8 (HAstV-8): ORF1 (Q9IFX2)
- Human coronavirus 229E (HCoV-229E): rep (P0C6X1)
- Human coronavirus HKU1 (isolate N1) (HCoV-HKU1): rep (P0C6X2)
- Human coronavirus HKU1 (isolate N2) (HCoV-HKU1): rep (P0C6X3)
- Human coronavirus HKU1 (isolate N5) (HCoV-HKU1): rep (P0C6X4)
- Human coronavirus NL63 (HCoV-NL63): rep (P0C6X5)
- Human coronavirus OC43 (HCoV-OC43): rep (P0C6X6)
- Human enterovirus 70 (strain J670/71) (EV70) (EV-70): P32537
- Human enterovirus 71 (EV71) (EV-71): B9VUU3
- Human enterovirus 71 (strain 7423/MS/87) (EV71) (EV-71): Q66479
- Human enterovirus 71 (strain USA/BrCr/1970) (EV71) (EV-71): Q66478
- Human enterovirus D68 (EV68) (EV-68): Q68T42
- Human hepatitis A virus genotype IA (isolate GBM) (HHAV) (Human hepatitis A virus (isolate Human/Germany/GBM/1976)): Q67825
- Human hepatitis A virus genotype IA (isolate H2) (HHAV) (Human hepatitis A virus (isolate Human/China/H2/1982)): A3FMB2
- Human hepatitis A virus genotype IA (isolate HAS-15) (HHAV) (Human hepatitis A virus (isolate Human/Arizona/HAS-15/1979)): Q05794
- Human hepatitis A virus genotype IA (isolate LA) (HHAV) (Human hepatitis A virus (isolate Human/Northern California/LA/1974)): P06441
- Human hepatitis A virus genotype IB (isolate HM175) (HHAV) (Human hepatitis A virus (isolate Human/Australia/HM175/1976)): P08617
- Human hepatitis A virus genotype IB (isolate MBB) (HHAV) (Human hepatitis A virus (isolate Human/Northern Africa/MBB/1978)): P13901
- Human hepatitis A virus genotype IIA (isolate CF-53) (HHAV) (Human hepatitis A virus (isolate Human/France/CF-53/1979)): Q5Y944
- Human hepatitis A virus genotype IIB (isolate SLF88) (HHAV) (Human hepatitis A virus (isolate Human/Sierra Leone/SLF88/1988)): Q8V0N6
- Human hepatitis A virus genotype IIIA (isolate NOR-21) (HHAV) (Human hepatitis A virus (isolate Human/Norway/NOR-21/1998)): Q9DWR1
- Human hepatitis A virus genotype IIIB (isolate HAJ85-1) (HHAV) (Human hepatitis A virus (isolate Human/Japan/HAJ85-1/1985)): A5LGW7
- Human hepegivirus 1 (HHPgV-1) (Human pegivirus 2): A0A0M4NCP8
- Human klassevirus 1 (HKV-1): C6KEF6
- Human metapneumovirus (strain CAN97-83) (HMPV): L (Q6WB93)
- Human parainfluenza 2 virus (strain Toshiba) (HPIV-2): L (P26676)
- Human parainfluenza 3 virus (strain Wash/47885/57) (HPIV-3) (Human parainfluenza 3 virus (strain NIH 47885)): L (P12577)
- Human parechovirus 1 (strain Harris) (HPeV-1) (Echovirus 22): Q66578
- Human parechovirus 2 (strain Williamson) (HPeV-2) (Echovirus 23): O73556
- Human parechovirus 5 (strain CT86-6760) (HPeV-5) (Echovirus 23): Q9YID8
- Human pegivirus 1 (HPgV-1) (Hepatitis GB virus C): Q69431
- Human picobirnavirus (strain Human/Thailand/Hy005102/-) (PBV): Segment-2 (Q50LE4)
- Human respiratory syncytial virus: L (Q9IWW8)
- Human respiratory syncytial virus A (strain A2): L (P28887)
- Human respiratory syncytial virus B (strain B1): L (O36635)
- Human rhinovirus 14 (HRV-14): P03303
- Human rhinovirus 16 (HRV-16): Q82122
- Human rhinovirus 1A (HRV-1A): P23008
- Human rhinovirus 1B (HRV-1B): P12916
- Human rhinovirus 2 (HRV-2): P04936
- Human rhinovirus 3 (HRV-3): Q82081
- Human rhinovirus A serotype 89 (strain 41467-Gallo) (HRV-89): P07210
- Human rhinovirus C (strain C15) (HRV-C15): E5D8F2
- Ilheus virus (ILHV): Q32ZD7
- Indian citrus ringspot virus (isolate Kinnow mandarin/India/K1/1996) (ICRSV): ORF1 (Q918W3)
- Infectious hematopoietic necrosis virus (strain Oregon69) (IHNV): L (Q82707)
- Infectious hematopoietic necrosis virus (strain WRAC) (IHNV): L (Q82685)
- Infectious pancreatic necrosis virus (strain Jasper) (IPNV): VP1 (P22173)
- Infectious pancreatic necrosis virus (strain Sp) (IPNV): VP1 (P22174)
- Infectious salmon anemia virus (isolate Atlantic salmon/Norway/810/9/99) (ISAV): Segment-2 (Q8V3T6)
- Influenza A virus (strain A/Ann Arbor/6/1960 H2N2): PB1 (P21426)
- Influenza A virus (strain A/Beijing/11/1956 H1N1): PB1 (P16502)
- Influenza A virus (strain A/Beijing/39/1975 H3N2): PB1 (Q30NP3)
- Influenza A virus (strain A/Brazil/11/1978 H1N1): PB1 (A4GBY5)
- Influenza A virus (strain A/Brevig Mission/1/1918 H1N1) (Influenza A virus (strain A/South Carolina/1/1918 H1N1)): PB1 (Q3HM40)
- Influenza A virus (strain A/Camel/Mongolia/1982 H1N1): PB1 (P26144)
- Influenza A virus (strain A/Chicken/Hong Kong/220/1997 H5N1 genotype Gs/Gd): PB1 (O89749)
- Influenza A virus (strain A/Chicken/Hong Kong/31.2/2002 H5N1 genotype X1): PB1 (Q6DNS5)
- Influenza A virus (strain A/Chicken/Hong Kong/37.4/2002 H5N1 genotype X2): PB1 (Q6DNS4)
- Influenza A virus (strain A/Chicken/Hong Kong/715.5/2001 H5N1 genotype E): PB1 (Q809L9)
- Influenza A virus (strain A/Chicken/Hong Kong/96.1/2002 H5N1 genotype Y): PB1 (Q6J847)
- Influenza A virus (strain A/Chicken/Hong Kong/FY150/2001 H5N1 genotype D): PB1 (Q809M5)
- Influenza A virus (strain A/Chicken/Hong Kong/YU22/2002 H5N1 genotype Z): PB1 (Q6DNS2)
- Influenza A virus (strain A/Chicken/Hong Kong/YU562/2001 H5N1 genotype B): PB1 (Q809M7)
- Influenza A virus (strain A/Chicken/Pennsylvania/1/1983 H5N2): PB1 (Q0A2H9)
- Influenza A virus (strain A/Chicken/Pennsylvania/1370/1983 H5N2): PB1 (Q0A2D0)
- Influenza A virus (strain A/Chicken/Scotland/1959 H5N1): PB1 (Q0A2G8)
- Influenza A virus (strain A/Chicken/Shantou/4231/2003 H5N1 genotype V): PB1 (Q6DNQ5)
- Influenza A virus (strain A/Chicken/Victoria/1/1985 H7N7): PB1 (Q0A2Q6)
- Influenza A virus (strain A/Chile/1/1983 H1N1): PB1 (A4GCI3)
- Influenza A virus (strain A/China:Nanchang/11/1996 H1N1): PB1 (Q07FH7)
- Influenza A virus (strain A/Duck/Czechoslovakia/1956 H4N6): PB1 (Q20P14)
- Influenza A virus (strain A/Duck/England/1/1956 H11N6): PB1 (Q0A429)
- Influenza A virus (strain A/Duck/Germany/1949 H10N7): PB1 (Q0A440)
- Influenza A virus (strain A/Duck/Hokkaido/8/1980 H3N8): PB1 (Q08II5)
- Influenza A virus (strain A/Duck/Hong Kong/2986.1/2000 H5N1 genotype C): PB1 (Q8QPH4)
- Influenza A virus (strain A/Dunedin/4/1973 H3N2): PB1 (P26118)
- Influenza A virus (strain A/England/878/1969 H3N2): PB1 (Q6XT06)
- Influenza A virus (strain A/Equine/London/1416/1973 H7N7): PB1 (P16504)
- Influenza A virus (strain A/Equine/Tennessee/5/1986 H3N8): PB1 (P16505)
- Influenza A virus (strain A/Fort Monmouth/1/1947 H1N1): PB1 (Q82571)
- Influenza A virus (strain A/Goose/Guangdong/1/1996 H5N1 genotype Gs/Gd): PB1 (Q9Q0V0)
- Influenza A virus (strain A/Goose/Guangxi/345/2005 H5N1 genotype G): PB1 (Q2LFH3)
- Influenza A virus (strain A/Grey teal/Australia/2/1979 H4N4): PB1 (Q20PL6)
- Influenza A virus (strain A/Guinea fowl/Hong Kong/38/2002 H5N1 genotype X0): PB1 (Q6DNS6)
- Influenza A virus (strain A/Gull/Maryland/704/1977 H13N6): PB1 (P16503)
- Influenza A virus (strain A/Gull/Minnesota/945/1980 H13N6): PB1 (Q20NV3)
- Influenza A virus (strain A/Henry/1936 H1N1): PB1 (A4GCJ4)
- Influenza A virus (strain A/Hickox/1940 H1N1): PB1 (Q0HD52)
- Influenza A virus (strain A/Hong Kong/1/1968 H3N2): PB1 (Q910D6)
- Influenza A virus (strain A/Hong Kong/156/1997 H5N1 genotype Gs/Gd): PB1 (Q9WLS3)
- Influenza A virus (strain A/Hong Kong/212/2003 H5N1 genotype Z+): PB1 (Q6J856)
- Influenza A virus (strain A/Hong Kong/5/1983 H3N2): PB1 (Q38SQ0)
- Influenza A virus (strain A/India/6263/1980 H1N1): PB1 (A4GCK5)
- Influenza A virus (strain A/Japan/305/1957 H2N2): PB1 (Q1K9Q5)
- Influenza A virus (strain A/Kiev/59/1979 H1N1): PB1 (P18882)
- Influenza A virus (strain A/Kitakyushu/159/1993 H3N2): PB1 (O91741)
- Influenza A virus (strain A/Korea/426/1968 H2N2): PB1 (P16506)
- Influenza A virus (strain A/Leningrad/134/17/1957 H2N2): PB1 (P26120)
- Influenza A virus (strain A/Leningrad/134/1957 H2N2): PB1 (P26119)
- Influenza A virus (strain A/Leningrad/134/47/1957 H2N2): PB1 (P26121)
- Influenza A virus (strain A/Malaysia:Malaya/302/1954 H1N1): PB1 (A4K151)
- Influenza A virus (strain A/Mallard/New York/6750/1978 H2N2): PB1 (P16508)
- Influenza A virus (strain A/Memphis/1/1971 H3N2): PB1 (Q3YPY7)
- Influenza A virus (strain A/Memphis/101/1972 H3N2): PB1 (Q2ICQ2)
- Influenza A virus (strain A/Memphis/102/1972 H3N2): PB1 (Q463W7)
- Influenza A virus (strain A/Memphis/110/1976 H3N2): PB1 (Q2RF98)
- Influenza A virus (strain A/Memphis/18/1978 H3N2): PB1 (Q2VNC5)
- Influenza A virus (strain A/Memphis/2/1978 H3N2): PB1 (Q2VNE5)
- Influenza A virus (strain A/Memphis/4/1980 H3N2): PB1 (Q2RCG8)
- Influenza A virus (strain A/Memphis/8/1988 H3N2): PB1 (P16507)
- Influenza A virus (strain A/New Zealand:South Canterbury/35/2000 H1N1): PB1 (Q289L9)

This is EC 2.7.7.48, RNA-directed RNA polymerase.
Other names: RNA nucleotidyltransferase (RNA-directed)
Class: Transferases (EC 2.-.-.-) > Transferring phosphorus-containing groups (EC 2.7.-.-) > Nucleotidyltransferases (EC 2.7.7.-)
Comments:
- Catalyzes RNA-template-directed extension of the 3'-end of an RNA strand by one nucleotide at a time.
- Can initiate a chain de novo.
- See also EC 2.7.7.6. (part 1 of 2)
